Reaction: D-proline (MNXM162989) + Acceptor (MNXM8975) = a reduced two electron carrier (MNXM36) + 1-pyrroline-2-carboxylate (MNXM957)
Not balanced or not checked.

The same reaction in each source database:
- MetaCyc: D-proline + an oxidized electron carrier = 1-pyrroline-2-carboxylate + a reduced two electron carrier + H+
- ModelSEED: D-Proline + Acceptor = H+ + 1-pyrroline 2-carboxylate + Donor-H2

Names: D-Pro dehydrogenase; D-Pro DH; D-proline dehydrogenase; D-proline:acceptor oxidoreductase; RXN-11185.c; dye-linked D-proline dehydrogenase; RXN-11185.e
EC numbers: 1.5.99.13 (D-proline dehydrogenase)
Source identifiers: MetaCyc RXN-11185, ModelSEED rxn21469, ModelSEED rxn21470
MetaNetX MNXR116768
